Organism: Pseudomonas aeruginosa PAO1
Location: Cytoplasmic
General function: regulation of transcription, DNA-templated
Specific function: sequence-specific DNA binding transcription factor activity

Gene Ontology
Function: sequence-specific DNA binding transcription factor activity
Process: regulation of transcription, DNA-templated

Protein: probable transcriptional regulator (PA1826)